Tolylfluanid: biotransformation pathway (enviPath, EAWAG-SOIL)

Tolylfluanid is degraded in first step via hydrolytic cleavage of the N-S bond yielding dimethylaminosulfo-toluidide (DMST, metabolite II) and probably dichlorofluoromethanesulfenic acid. In further steps DMST is oxidised and/or demethylated via 4-(dimethylaminosulfonylamino)benzoic acid (XI) or methylaminosulfo-toluidide (IX) resulting in 4-(methylaminosulfonylamino)benzoic acid (XII). Final degradation product is CO2. Concerning the dichlorofluoromethylsulfonyl moiety, neither dichlorofluoromethanesulfenic acid nor other intermediates except CO2 have ever been determined. Therefore it has been assumed that the degradation steps of this moiety are too fast for being determined. Dichloromethanesulfenic acid has been postulated to be degraded via acid-katalysed elimination of water, followed by further hydrolytic steps giving probably carbonylsulfid and finally CO2. Another possibility might be an oxidation of dichlorofluoromethanesulfenic acid yielding dichlorofluoromethanesulfonic acid which is also further converted to CO2. The halogen and sulfur atoms are most probably eliminated in the form of inorganic ions.